Left side:
- (5Z,8Z,11Z,14Z)-eicosatetraenoyl-CoA [arachidonoyl-CoA(4−)]: CHEBI:57368; formula C41H62N7O17P3S, charge -4; SMILES CCCCC/C=C\C/C=C\C/C=C\C/C=C\CCCC(=O)SCCNC(=O)CCNC(=O)[C@H](O)C(C)(C)COP(=O)([O-])OP(=O)([O-])OC[C@H]1O[C@@H](n2cnc3c(N)ncnc32)[C@H](O)[C@@H]1OP(=O)([O-])[O-]
- H2O [water]: CHEBI:15377; formula H2O, charge 0; SMILES O
Right side:
- (5Z,8Z,11Z,14Z)-eicosatetraenoate [arachidonate]: CHEBI:32395; formula C20H31O2, charge -1; SMILES CCCCC/C=C\C/C=C\C/C=C\C/C=C\CCCC(=O)[O-]
- CoA [coenzyme A(4−)]: CHEBI:57287; formula C21H32N7O16P3S, charge -4; SMILES CC(C)(COP(=O)([O-])OP(=O)([O-])OC[C@H]1O[C@@H](n2cnc3c(N)ncnc32)[C@H](O)[C@@H]1OP(=O)([O-])[O-])[C@@H](O)C(=O)NCCC(=O)NCCS
- H(+) [hydron]: CHEBI:15378; formula H, charge 1; SMILES [H+]
Reaction SMILES (left to right): CCCCC/C=C\C/C=C\C/C=C\C/C=C\CCCC(=O)SCCNC(=O)CCNC(=O)[C@H](O)C(C)(C)COP(=O)([O-])OP(=O)([O-])OC[C@H]1O[C@@H](N2C=NC3=C2N=CN=C3N)[C@H](O)[C@@H]1OP(=O)([O-])[O-].[H]O[H]>>CCCCC/C=C\C/C=C\C/C=C\C/C=C\CCCC(=O)[O-].CC(C)(COP(=O)([O-])OP(=O)([O-])OC[C@H]1O[C@@H](N2C=NC3=C2N=CN=C3N)[C@H](O)[C@@H]1OP(=O)([O-])[O-])[C@@H](O)C(=O)NCCC(=O)NCCS.[H+]
Status: approved, chemically balanced.

Enzymes curated in Swiss-Prot (17 proteins, 8 organisms):
- Arabidopsis thaliana (Mouse-ear cress): ACH2, Acyl-CoA hydrolase 2 (F4HU51; physiological direction left-to-right; experimental; PMID:14660652)
- Escherichia coli (strain K12): tesA, Thioesterase 1/protease 1/lysophospholipase L1 (P0ADA1; physiological direction left-to-right; experimental; PMID:4554913)
- Homo sapiens (Human): ACOT8, Acyl-coenzyme A thioesterase 8 (O14734; physiological direction left-to-right; by similarity); THEM4, Acyl-coenzyme A thioesterase THEM4 (Q5T1C6; physiological direction left-to-right; experimental; PMID:19453107); THEM5, Acyl-coenzyme A thioesterase THEM5 (Q8N1Q8; physiological direction left-to-right; experimental; PMID:22586271); ACOT4, Peroxisomal succinyl-coenzyme A thioesterase (Q8N9L9; physiological direction left-to-right; experimental; PMID:16940157); ACOT13, Acyl-coenzyme A thioesterase 13 (Q9NPJ3; physiological direction left-to-right; experimental; PMID:19170545)
- Mus musculus (Mouse): Acot8, Acyl-coenzyme A thioesterase 8 (P58137; physiological direction left-to-right; experimental; PMID:11673457); Them4, Acyl-coenzyme A thioesterase THEM4 (Q3UUI3; physiological direction left-to-right; by similarity); Acot5, Acyl-coenzyme A thioesterase 5 (Q6Q2Z6; physiological direction left-to-right; experimental; PMID:15007068, PMID:16940157); Them5, Acyl-coenzyme A thioesterase THEM5 (Q9CQJ0; physiological direction left-to-right; by similarity); Acot3, Acyl-coenzyme A thioesterase 3 (Q9QYR7; physiological direction left-to-right; experimental; PMID:15007068, PMID:16940157)
- Bos taurus (Bovine): THEM4, Acyl-coenzyme A thioesterase THEM4 (A1A4L1; physiological direction left-to-right; by similarity)
- Escherichia coli O6:H1 (strain CFT073 / ATCC 700928 / UPEC): tesA, Thioesterase 1/protease 1/lysophospholipase L1 (P0ADA2; physiological direction left-to-right; by similarity)
- Rattus norvegicus (Rat): Them4, Acyl-coenzyme A thioesterase THEM4 (Q566R0; physiological direction left-to-right; by similarity); Acot8, Acyl-coenzyme A thioesterase 8 (Q8VHK0; physiological direction left-to-right; by similarity)
- Xenopus laevis (African clawed frog): them4, Acyl-coenzyme A thioesterase THEM4 (Q6GLK2; physiological direction left-to-right; by similarity)

Literature: PMID:16940157, PMID:4554913, PMID:19453107, PMID:22586271, PMID:11673457

These participants make up RHEA:40151: (5Z,8Z,11Z,14Z)-eicosatetraenoyl-CoA + H2O = (5Z,8Z,11Z,14Z)-eicosatetraenoate + CoA + H(+)
Gene Ontology function: GO:0052816 long-chain fatty acyl-CoA hydrolase activity
Specific form of: a long-chain fatty acyl-CoA + H2O = a long-chain fatty acid + CoA + H(+) (RHEA:67680)
